References for The Thermostable Direct Hemolysin (TDH) Family (TC 1.C.100)

Chen, X., M. Duan, Y. Chang, M. Ye, Z. Wang, S. Wu, and N. Duan. (2024). Assembly of a multivalent aptamer for efficient inhibition of thermostable direct hemolysin toxicity induced by Vibrio parahaemolyticus. J Hazard Mater 478: 135452.
Huntley, J.S. and A.C. Hall. (1994). Aspects of the haemolytic reaction induced by Kanagawa haemolysin of Vibrio parahaemolyticus. Toxicon 32: 1397-1412.
Kundu, N., S. Tichkule, S.B. Pandit, and K. Chattopadhyay. (2016). Disulphide Bond Restrains C-Terminal Region of Thermostable Direct Hemolysin during Folding to Promote Oligomerization. Biochem. J. [Epub: Ahead of Print]
Ohnishi, K., K. Nakahira, S. Unzai, K. Mayanagi, H. Hashimoto, K. Shiraki, T. Honda, and I. Yanagihara. (2011). Relationship between heat-induced fibrillogenicity and hemolytic activity of thermostable direct hemolysin and a related hemolysin of Vibrio parahaemolyticus. FEMS Microbiol. Lett. 318: 10-17.
Yanagihara, I., K. Nakahira, T. Yamane, S. Kaieda, K. Mayanagi, D. Hamada, T. Fukui, K. Ohnishi, S. Kajiyama, T. Shimizu, M. Sato, T. Ikegami, M. Ikeguchi, T. Honda, and H. Hashimoto. (2010). Structure and functional characterization of Vibrio parahaemolyticus thermostable direct hemolysin. J. Biol. Chem. 285: 16267-16274.